IMP biosynthesis via de novo pathway in Geobacter sulfurreducens (strain ATCC 51573 / DSM 12127 / PCA)

Class: Purine metabolism

Sub-pathway: 5-amino-1-(5-phospho-D-ribosyl)imidazole from N(2)-formyl-N(1)-(5-phospho-D-ribosyl)glycinamide
Step 2 of 2: Phosphoribosylformylglycinamidine cyclo-ligase, gene purM (GSU1758), UniProt Q74CB6, EC 6.3.3.1
  2-formamido-N(1)-(5-O-phospho-beta-D-ribosyl)acetamidine + ATP = 5-amino-1-(5-phospho-beta-D-ribosyl)imidazole + ADP + phosphate + H(+) [RHEA:23032]
  Location: Cytoplasm
  Evidence for the pathway: by sequence model

Sub-pathway: 5-amino-1-(5-phospho-D-ribosyl)imidazole-4-carboxamide from 5-amino-1-(5-phospho-D-ribosyl)imidazole-4-carboxylate
Step 1 of 2: Phosphoribosylaminoimidazole-succinocarboxamide synthase, gene purC (GSU2091), UniProt Q74BF0, EC 6.3.2.6
  5-amino-1-(5-phospho-D-ribosyl)imidazole-4-carboxylate + L-aspartate + ATP = (2S)-2-[5-amino-1-(5-phospho-beta-D-ribosyl)imidazole-4-carboxamido]succinate + ADP + phosphate + 2 H(+) [RHEA:22628]
  Evidence for the pathway: by sequence model

Sub-pathway: 5-formamido-1-(5-phospho-D-ribosyl)imidazole-4-carboxamide from 5-amino-1-(5-phospho-D-ribosyl)imidazole-4-carboxamide (10-formyl THF route)
Step 1 of 1: Bifunctional purine biosynthesis protein PurH, gene purH (GSU0609), UniProt Q74FJ9, EC 2.1.2.3, 3.5.4.10
  (6R)-10-formyltetrahydrofolate + 5-amino-1-(5-phospho-beta-D-ribosyl)imidazole-4-carboxamide = 5-formamido-1-(5-phospho-D-ribosyl)imidazole-4-carboxamide + (6S)-5,6,7,8-tetrahydrofolate [RHEA:22192]
  IMP + H2O = 5-formamido-1-(5-phospho-D-ribosyl)imidazole-4-carboxamide [RHEA:18445]
  Evidence for the pathway: by sequence model

Sub-pathway: IMP from 5-formamido-1-(5-phospho-D-ribosyl)imidazole-4-carboxamide
Step 1 of 1: Bifunctional purine biosynthesis protein PurH, gene purH (GSU0609), UniProt Q74FJ9, EC 2.1.2.3, 3.5.4.10
  (6R)-10-formyltetrahydrofolate + 5-amino-1-(5-phospho-beta-D-ribosyl)imidazole-4-carboxamide = 5-formamido-1-(5-phospho-D-ribosyl)imidazole-4-carboxamide + (6S)-5,6,7,8-tetrahydrofolate [RHEA:22192]
  IMP + H2O = 5-formamido-1-(5-phospho-D-ribosyl)imidazole-4-carboxamide [RHEA:18445]
  Evidence for the pathway: by sequence model
